Hvcn1 (MGI:MGI:1921346)
Organism: Mus musculus
Type: Gene Ontology causal activity model

Annotated activities:
- Hvcn1 acts causally upstream of or within proton transmembrane transport [direct assay: PMID 16556803]
- Hvcn1 has voltage-gated proton channel activity [direct assay: PMID 16556803]